MNXR133175: aryl sulfotransferase

Reaction: adenosine 3',5'-bisphosphate (MNXM1103458) + Dopamine sulfate (MNXM167661) = 3'-phosphoadenylyl sulfate (MNXM1104555) + dopamine (MNXM205)
Not balanced or not checked.
EC numbers: 2.8.2.1 (aryl sulfotransferase); 2.8.2.3 (amine sulfotransferase); 2.8.2.4 (estrone sulfotransferase)

The same reaction in each source database:
- SABIO-RK 7083: 3'-Phosphoadenylyl sulfate + Dopamine = Adenosine 3',5'-bisphosphate + Dopamine sulfate
